Relations of Homo sapiens CDK17 in Comparative Toxicogenomics Database, through Pathway Commons
This database curates links between chemicals and genes. Its gene-to-gene pairs are inferred by rule, often only because both genes are linked to the same chemical, so the cited papers may not show a direct effect.

CDK17 has its state changed by AQP7 [PMID 11972053, 32406909]; AQP9 [PMID 11972053, 19341753, 32406909]; AS3MT [PMID 28537708, 32406909]; CTSL [PMID 23968587, 32406909]; GSTO1 [PMID 16930657, 32406909]; PNP [PMID 12928150, 19248796, 32406909]; SLCO1B1 [PMID 16479312, 32406909].
CDK17 is affected by (-)-epigallocatechin 3-gallate [PMID 22079256]; 1-nitropyrene [PMID 19041380]; 2,3,7,8-tetrachlorodibenzodioxine [PMID 20106945, 21632981, 32109520]; Aflatoxin B2 alpha [PMID 30157460]; Enterolactone [PMID 19167446]; FR900359 [PMID 37730182]; N(alpha)-methyl-L-tryptophan [PMID 31054353]; Vanadium [PMID 19000753]; amiodarone [PMID 19774075]; aristolochic acid A [PMID 33212167]; arsenite(3-) [PMID 32406909]; benzo[a]pyrene [PMID 30157460]; benzo[a]pyrene diol epoxide I [PMID 19150397]; caffeine [PMID 35688186]; chromium(6+) [PMID 30690063]; cobalt dichloride [PMID 19320972, 19376846]; copper(II) sulfate [PMID 19549813]; coumestrol [PMID 19167446]; disodium selenite [PMID 16705456, 18175754]; leflunomide [PMID 28988120]; potassium chromate [PMID 22079256]; potassium dichromate [PMID 11678601]; urethane [PMID 28818685]; valproic acid [PMID 25979313].
CDK17 is in a complex with G3BP1.